# Mafk (Maf bZIP transcription factor K)

Organism: Mus musculus
Source: TRRUST v2
Content: regulatory links found by sentence-based text mining and checked by hand

Activated targets (1):
- Nqo1 (NAD(P)H dehydrogenase, quinone 1): PMID 16785233

Targets reported both ways (1):
- Hmox1 (heme oxygenase 1): PMID 21362551, 16487038

Targets, direction not stated (1):
- Nrf1 (nuclear respiratory factor 1): PMID 11025215
